Organism: Homo sapiens

Regulation collected from pathway and interaction resources:
FN1 (Fibronectin) acts on [this complex] [Baccin2019, CellChatDB, CellPhoneDB, HPMR, ICELLNET; PMID 16988024, 10772816, 11010812, 11839764, 7626807, 7688313, 8120056, 9842903, 33731188, 8314844]
SPP1 (Osteopontin) acts on [this complex] [CellChatDB, ICELLNET; PMID 21907263, 10673366]
ADAM9 (Disintegrin and metalloproteinase domain-containing protein 9) acts on [this complex] [ICELLNET; PMID 15361064]
JAM2 (Junctional adhesion molecule B) acts on [this complex] [CellChatDB, Cellinker; PMID 12070135]
L1CAM (Neural cell adhesion molecule L1) acts on [this complex] [CellPhoneDB, ICELLNET; PMID 9396761]
TGFB1 (Transforming growth factor beta-1 proprotein) acts on [this complex] [Baccin2019; PMID 16258727]
TNC (Tenascin) activates [this complex] [SIGNOR; PMID 38058842]
Signalling regulators without a cited paper, each acts on [this complex]: DSPP [CellChatDB]; VTN [CellChatDB, CellPhoneDB]

Intercellular roles and location: adhesion, cell adhesion, cell surface, cell surface ligand, ecm, extracellular, intracellular, ligand, matrix adhesion, plasma membrane, plasma membrane transmembrane, receptor, transmembrane

Target: ITGAV+ITGB1
Identifier: complex of P05556_P06756